# Kdm1a
Organism: Mus musculus
Protein name: Lysine-specific histone demethylase 1A

Ligands in cell-cell communication lists:
1. Gdf9 (Growth/differentiation factor 9): listed by Ding 2016